# yurPONML

Organism: Bacillus subtilis 168
Source: DBTBS 4.1

Genes
Genes Synonyms Direction Genome position Function COG ID
yurP frlB - 3350137..3351123

 
yurO frlO - 3348788..3350056

 
yurN frlN - 3347852..3348730

 
yurM
- 3346946..3347848

 
yurL
- 3346078..3346932

 

Operon evidence: Promoter analysis
Reference: Deppe VM, et al, (2011)

Promoters

Binding factor Regulation Location Absolute position Binding seq.(cis-element) Experimental evidence
YurK Negative +1:+50 3352094..3352143 ATATAATGTTATATAACGTTATATAATAAAAACGAGGAGTGAAGGATTTG Deppe VM, et al. (2011): PE GS RG

Terminator

Terminator sequence Absolute position Position from stop codon Free energy [kcal/mol] Downstream of
AGCAGTGAAAAAACGAGAATACTATAAGCAGTGTCTCGTTTTTTATGCCTGTT
             >>>>>>>>>>      <<<<<<<<<
3347040..3347064
-118..-94
-9.3
yurM
